# Methoxsalen Predicted Metabolism Pathway (SMP0174713, PW176391)

Organism: Homo sapiens
Category: Metabolic

## Description
Metabolites of Methoxsalen are predicted with biotransformer.

## Proteins
Cytochrome P450 3A4 (CYP3A4, P08684)

## Compounds and other labels in the diagram
Liver; Methoxsalen

## References
PMID 35536252, PMID 11181494, PMID 3460094, PMID 3267210